Caption: Mechanism for multidrug resistance in OC caused by Hh. A GLI1 downregulates the epithelial gene E-cadherin and upregulates mesenchymal genes N-cadherin and vimentin while interacting with HGF to promote EMT in tumors. In drug-resistant cancer, the expression of EMT-related transcription factors such as Snail (SNAI1), Slug (SNAI2), Twist, Zeb1, and Zeb2 is upregulated. B Platinum–DNA adducts activate NER by interfering with the normal structure and function of DNA. C GLI1 regulates the expression of ABC transporters ABCB1/MDR-1 and ABCG2, leading to increased efflux of chemotherapeutic drugs in tumors, reduced intracellular drug concentration, and enhanced drug resistance. D GLI1 remodels the tumor microenvironment to inhibit autophagy, enhance the anti-apoptotic ability of tumor cells, and promote the activation and proliferation of CAFs. E OC spheroids in patient ascites exhibit varying sizes and morphologies and demonstrate stronger drug resistance compared to single cells. F CA-MSCs and CA-SCs interact with OCSCs through the Hh signaling pathway
Paper: Critical roles of Hedgehog signaling pathway in regulating the multidrug resistance of ovarian cancer. Ruixue Bi, et al. J Ovarian Res. 2026;19(NA). PMC13107841, F2
Pathway figure: Mechanism for multidrug resistance in OC caused by Hh
